Possible Homo sapiens genes, matched automatically to the figure's text: PALB2, BRCA2, DLK1, UBE2T, USP1, BRIP1, ERCC4, BRCA1

Caption: A)FA/BRCA DNA damage response pathway. Following DNA damage, the proteins represented by A, B, C, E, F, G, L, and M form the core complex which is required for ubiquitination of the I and D2 proteins, which are in turn, required for the downstream complex of D2-ubi, I-ubi, and D1/BRCA1, N/PALB2, and J/BACH1/BRIP1 to form foci for DNA repair. Only BRCA1 is not yet known to be a FA gene. Adapted from Shimamura and Alter Blood Reviews 2010;24(3):101-22B) Approximate timeline and methods of gene discovery in FA
Paper: Genomic Characterization of the Inherited Bone Marrow Failure Syndromes. Payal P. Khincha, et al. Semin Hematol. ;50(4):10.1053/j.seminhematol.2013.09.002. PMC3835370
Pathway figure: Genomic Characterization of the Inherited Bone Marrow Failure Syndromes
